ZNF219 (Homo sapiens): relations recorded in Comparative Toxicogenomics Database
Pathway Commons computed the links between genes from records about chemicals. Many just mean that two genes share a chemical or a treatment in the cited papers.

ZNF219 has its expression controlled by NOG [PMID 27188386]; TGFB1 [PMID 30165855].
ZNF219 is affected by 17beta-estradiol [PMID 30165855, 31614463]; 4,4'-sulfonyldiphenol [PMID 31601247]; CGP 52608 [PMID 28238834]; FR900359 [PMID 37730182]; Lactic Acid [PMID 30851411]; Selenium [PMID 19244175]; Vitamin E [PMID 19244175]; acrolein [PMID 32699268]; aflatoxin B1 [PMID 22100608, 27153756]; all-trans-retinoic acid [PMID 33167477]; alpha-pinene [PMID 32699268]; arsenite(3-) [PMID 23974009]; atrazine [PMID 22378314]; benzo[a]pyrene [PMID 27901495]; bisphenol A [PMID 22576693, 31601247]; butanal [PMID 26079696]; caffeine [PMID 35688186]; clothianidin [PMID 29044138]; copper(II) sulfate [PMID 19549813]; dorsomorphin [PMID 27188386]; doxorubicin [PMID 29803840]; folic acid [PMID 17320366]; hexamethylene diisocyanate [PMID 25445006]; lead(0) [PMID 28903495]; ozone [PMID 32699268].
ZNF219 is affected by paracetamol [PMID 29067470]; trichostatin A [PMID 24935251, 26272509, 27188386]; urethane [PMID 28818685]; valproic acid [PMID 23179753, 24383497, 24935251, 25979313, 26272509, 27188386 and 2 more]; volatile organic compound [PMID 32699268]; vorinostat [PMID 27188386].
ZNF219 is in a complex with RORA.